# Importin complex, KPNA1 variant
Organism: Homo sapiens
Complex Portal accession: CPX-1055
Also called: Importin complex alpha5-beta1; Karyopherin complex; IMA5-IMB1 complex
Assembly: Heterodimer

A nuclear import complex that functions as a nuclear import receptor for proteins containing a nuclear localisation signal (NLS). Subunit KPNA1 specifically and directly binds to substrates containing either a simple or bipartite NLS motif. Docking of the importin/substrate complex to the nuclear pore complex (NPC) is mediated by KPNB1. KPNB1 binds to nucleoporin FxFG repeats and the complex is subsequently translocated through the pore by an energy requiring, RAN-dependent mechanism. At the nucleoplasmic side of the NPC, RAN-GTP (P62826) binds to KPNB1, the three components separate and KPNA1 and KPNB1 are re-exported from the nucleus to the cytoplasm where GTP is hydrolysed. The directionality of nuclear import is thought to be conferred by an asymmetric distribution of the GTP- and GDP-bound forms of RAN between the cytoplasm and nucleus.

Properties: The N-terminal importin-beta-binding (IBB) domain of the alpha chain also contains the nuclear targeting signal. The beta chain interacts with RAN via its N-terminal HEAT domains and with the IBB domain of the alpha chain via its C-terminus. It probably binds the nuclear pore complex via several of its HEAT domains.

Gene Ontology: cytosol (GO:0005829); nucleoplasm (GO:0005654); protein import into nucleus (GO:0006606); nuclear import signal receptor activity (GO:0061608); NLS-dependent protein nuclear import complex (GO:0042564)

Components:
1. KPNA1 (Importin subunit alpha-5, UniProt P52294), 1 copy
2. KPNB1 (Importin subunit beta-1, UniProt Q14974), 1 copy

Evidence: physical interaction evidence used in manual assertion (ECO:0000353); intact:EBI-13942473
References: PMID 10523667, PMID 7892216, PMID 10353244, PMID 26173234